rot-2'-enonate biosynthesis

Organisms with evidence: Derris elliptica, Amorpha fruticosa
Source: PlantCyc 17.0

Reaction steps:
1. formononetin + dioxygen + a reduced [NADPH-hemoprotein reductase] => calycosin + H2O + an oxidized [NADPH-hemoprotein reductase] (EC 1.14.14.88; RXN-3762)
   enzyme: isoflavone 3'-hydroxylase [Cicer arietinum], gene not recorded; inhibited by tetcyclacis, juglone, BAS 110
2. S-adenosyl-L-methionine + calycosin => H+ + S-adenosyl-L-homocysteine + 7-hydroxy-4'5'-dimethoxyisoflavone (EC 2.1.1; RXN-9052)
   no enzyme is linked to this step in the database
3. 7-hydroxy-4'5'-dimethoxyisoflavone => 2',7-dihydroxy-4',5'-dimethoxyisoflavone (RXN-9053)
   no enzyme is linked to this step in the database
4. S-adenosyl-L-methionine + calycosin => 2',7-dihydroxy-4',5'-dimethoxyisoflavone + S-adenosyl-L-homocysteine (RXN-9054)
   no enzyme is linked to this step in the database
   follows step 1
5. S-adenosyl-L-methionine + 2',7-dihydroxy-4',5'-dimethoxyisoflavone => H+ + 7-hydroxy-2',4',5'-trimethoxyisoflavone + S-adenosyl-L-homocysteine (RXN-9056)
   no enzyme is linked to this step in the database
   follows step 3
6. 7-hydroxy-2',4',5'-trimethoxyisoflavone => 9-demethylmunduserone (RXN-9057)
   no enzyme is linked to this step in the database
7. 9-demethylmunduserone => rot-2'-enonate (RXN-9058)
   no enzyme is linked to this step in the database

Identifier: PWY-6427
Pathway class: Rotenoid Biosynthesis
Linked pathways: rot-2'-enonate -> rotenoid biosynthesis II -> rotenoid biosynthesis I; formononetin -> formononetin biosynthesis
Expected taxonomic range: Nyctaginaceae; Iridaceae; Fabaceae
References: PMID 11711058, 16332203, 4295606, 568944, 18155613, 8350086

Summary:
General Background Rotenoid compounds are a class of plant secondary metabolites that derive from isoflavones. They are commonly found in leguminous species, but also occur in other families, such as the Iridiceae (see refs in [PMID 11711058]). These compounds play a role in plant interactions with insects. But, they have also been extracted for use by humans. rotenone, perhaps the most commonly known member of the family, has a long history of use as a fish poison, and it is also the major bioactive component of a commerically available insecticide [PMID 16332203]. Rotenone is also used in scientific experiments due to its ability to interfere with the electron transport chain [PMID 4295606] and it can also interfere with tubulin self-assembly [PMID 568944]. Other studies suggest that rotenone can promote Parkinson's Disease [PMID 18155613]. However, several rotenoids also have medicinal qualities. For example, amorphigenin [PMID 8350086], deguelin, and alpha-toxicarol [PMID 14765285, 17125241] seem to have anti-tumor effects. About This Pathway The steps leading up to the formation of rot-2'-enonate, the common precursor to rotenone, deguelin, and a number of other rotenoids, have been characterized through an extensive series of radiotracer studies in Derris elliptica and Amorpha fruticosa, though it seems likely that this pathway or a similar pathway will exist in other species that produce rotenoids, such as Tephrosia vogelii[PMID 11711058]. The skeleton of rot-2'-enonate is formed from L-phenylalanine and then progresses through various stages of flavanone and isoflavone biosynthesis before undergoing the rotenoid-specific prenylation and cyclization steps depicted in this pathway [PMID 11711058].
